Relations of Homo sapiens NOG in Comparative Toxicogenomics Database, through Pathway Commons (part 2 of 5)
Pathway Commons computed the links between genes from records about chemicals. Many just mean that two genes share a chemical or a treatment in the cited papers.

NOG controls expression of CXXC4 [PMID 27188386]; CXXC5 [PMID 27188386]; CYB561 [PMID 27188386]; CYB5A [PMID 27188386]; CYB5B [PMID 27188386]; CYB5R1 [PMID 27188386]; CYB5R4 [PMID 27188386]; CYBRD1 [PMID 27188386]; CYCS [PMID 27188386]; CYFIP1 [PMID 27188386]; CYFIP2 [PMID 27188386]; CYGB [PMID 27188386]; CYLD [PMID 27188386]; CYP1A1 [PMID 27188386]; CYP1B1 [PMID 27188386]; CYP26A1 [PMID 27188386]; CYP27C1 [PMID 27188386]; CYP2S1 [PMID 27188386]; CYP39A1 [PMID 27188386]; CYP46A1 [PMID 27188386]; CYP4V2 [PMID 27188386]; CYP4X1 [PMID 27188386]; CYRIA [PMID 27188386]; CYTH2 [PMID 27188386]; CYTH3 [PMID 27188386].
NOG controls expression of CYTL1 [PMID 27188386]; CYYR1 [PMID 27188386]; DAAM2 [PMID 27188386]; DAB1 [PMID 27188386]; DAB2 [PMID 27188386]; DACH1 [PMID 27188386]; DACH2 [PMID 27188386]; DACT1 [PMID 27188386]; DACT3-AS1 [PMID 27188386]; DAG1 [PMID 27188386]; DANCR [PMID 27188386]; DAPK2 [PMID 27188386]; DAZAP1 [PMID 27188386]; DAZAP2 [PMID 27188386]; DAZL [PMID 27188386]; DBP [PMID 27188386]; DBR1 [PMID 27188386]; DBT [PMID 27188386]; DCAF12L1 [PMID 27188386]; DCAF12L2 [PMID 27188386]; DCAF15 [PMID 27188386]; DCAF16 [PMID 27188386]; DCAF17 [PMID 27188386]; DCAF4 [PMID 27188386]; DCAF6 [PMID 27188386].
NOG controls expression of DCAF7 [PMID 27188386]; DCAF8 [PMID 27188386]; DCBLD1 [PMID 27188386]; DCBLD2 [PMID 27188386]; DCC [PMID 27188386]; DCDC1 [PMID 27188386]; DCHS1 [PMID 27188386]; DCK [PMID 27188386]; DCLK1 [PMID 27188386]; DCLK2 [PMID 27188386]; DCN [PMID 27188386]; DCTN5 [PMID 27188386]; DCTPP1 [PMID 27188386]; DCUN1D4 [PMID 27188386]; DCX [PMID 27188386]; DCXR [PMID 27188386]; DDA1 [PMID 27188386]; DDAH1 [PMID 27188386]; DDAH2 [PMID 27188386]; DDB2 [PMID 27188386]; DDHD1 [PMID 27188386]; DDIT3 [PMID 27188386]; DDIT4 [PMID 27188386]; DDIT4L [PMID 27188386]; DDR1 [PMID 27188386].
NOG controls expression of DDR2 [PMID 27188386]; DDX17 [PMID 27188386]; DDX25 [PMID 27188386]; DDX39B [PMID 27188386]; DDX3X [PMID 27188386]; DDX5 [PMID 27188386]; DDX6 [PMID 27188386]; DDX60 [PMID 27188386]; DECR1 [PMID 27188386]; DEF6 [PMID 27188386]; DELE1 [PMID 27188386]; DENND11 [PMID 27188386]; DENND1A [PMID 27188386]; DENND1B [PMID 27188386]; DENND2A [PMID 27188386]; DENND2C [PMID 27188386]; DENND4A [PMID 27188386]; DENND4C [PMID 27188386]; DENND5A [PMID 27188386]; DEPDC1 [PMID 27188386]; DEPDC4 [PMID 27188386]; DEPDC7 [PMID 27188386]; DEPP1 [PMID 27188386]; DEPTOR [PMID 27188386]; DERL2 [PMID 27188386].
NOG controls expression of DESI2 [PMID 27188386]; DFFA [PMID 27188386]; DGKE [PMID 27188386]; DGKI [PMID 27188386]; DGKK [PMID 27188386]; DGKQ [PMID 27188386]; DHRS11 [PMID 27188386]; DHRS12 [PMID 27188386]; DHRS2 [PMID 27188386]; DHRS3 [PMID 27188386]; DHRS4-AS1 [PMID 27188386]; DHRS7 [PMID 27188386]; DHRSX [PMID 27188386]; DHTKD1 [PMID 27188386]; DHX30 [PMID 27188386]; DHX58 [PMID 27188386]; DHX9 [PMID 27188386]; DIABLO [PMID 27188386]; DIAPH2 [PMID 27188386]; DICER1-AS1 [PMID 27188386]; DIDO1 [PMID 27188386]; DIO2 [PMID 27188386]; DIO3 [PMID 27188386]; DIO3OS [PMID 27188386]; DIPK1A [PMID 27188386].
NOG controls expression of DIPK1C [PMID 27188386]; DIPK2A [PMID 27188386]; DIRAS2 [PMID 27188386]; DIRAS3 [PMID 27188386]; DIS3 [PMID 27188386]; DISP1 [PMID 27188386]; DKK1 [PMID 27188386]; DKK2 [PMID 27188386]; DKK3 [PMID 27188386]; DLAT [PMID 27188386]; DLC1 [PMID 27188386]; DLEU2 [PMID 27188386]; DLG1 [PMID 27188386]; DLG3 [PMID 27188386]; DLG4 [PMID 27188386]; DLGAP1 [PMID 27188386]; DLGAP1-AS1 [PMID 27188386]; DLGAP1-AS2 [PMID 27188386]; DLK1 [PMID 27188386]; DLL1 [PMID 27188386]; DLL3 [PMID 27188386]; DLX1 [PMID 27188386]; DLX2 [PMID 27188386]; DLX3 [PMID 27188386]; DLX4 [PMID 27188386].
NOG controls expression of DLX5 [PMID 27188386]; DLX6 [PMID 27188386]; DMAC2L [PMID 27188386]; DMKN [PMID 27188386]; DMRT3 [PMID 27188386]; DMRTA2 [PMID 27188386]; DMXL1 [PMID 27188386]; DNAAF11 [PMID 27188386]; DNAAF3 [PMID 27188386]; DNAI3 [PMID 27188386]; DNAJB1 [PMID 27188386]; DNAJB6 [PMID 27188386]; DNAJB9 [PMID 27188386]; DNAJC1 [PMID 27188386]; DNAJC12 [PMID 27188386]; DNAJC15 [PMID 27188386]; DNAJC18 [PMID 27188386]; DNAJC24 [PMID 27188386]; DNAJC3 [PMID 27188386]; DNAJC6 [PMID 27188386]; DNALI1 [PMID 27188386]; DNASE1 [PMID 27188386]; DNASE1L1 [PMID 27188386]; DNER [PMID 27188386]; DNHD1 [PMID 27188386].
NOG controls expression of DNM2 [PMID 27188386]; DNM3 [PMID 27188386]; DNMT3B [PMID 27188386]; DNPH1 [PMID 27188386]; DOC2A [PMID 27188386]; DOCK2 [PMID 27188386]; DOCK3 [PMID 27188386]; DOCK4 [PMID 27188386]; DOCK5 [PMID 27188386]; DOCK6 [PMID 27188386]; DOCK7 [PMID 27188386]; DOCK8 [PMID 27188386]; DOCK9 [PMID 27188386]; DOK5 [PMID 27188386]; DOK6 [PMID 27188386]; DOT1L [PMID 27188386]; DPEP3 [PMID 27188386]; DPF3 [PMID 27188386]; DPH5 [PMID 27188386]; DPH6 [PMID 27188386]; DPM3 [PMID 27188386]; DPP10 [PMID 27188386]; DPP10-AS1 [PMID 27188386]; DPP4 [PMID 27188386]; DPPA2 [PMID 27188386].
NOG controls expression of DPPA4 [PMID 27188386]; DPPA5 [PMID 27188386]; DPY19L1 [PMID 27188386]; DPY19L1P1 [PMID 27188386]; DPY19L2 [PMID 27188386]; DPY19L2P2 [PMID 27188386]; DPY19L3 [PMID 27188386]; DPY19L4 [PMID 27188386]; DPYD [PMID 27188386]; DPYSL2 [PMID 27188386]; DPYSL3 [PMID 27188386]; DPYSL4 [PMID 27188386]; DPYSL5 [PMID 27188386]; DQX1 [PMID 27188386]; DRAIC [PMID 27188386]; DRAM1 [PMID 27188386]; DRAM2 [PMID 27188386]; DRAXIN [PMID 27188386]; DRD2 [PMID 27188386]; DRD4 [PMID 27188386]; DSC2 [PMID 27188386]; DSC3 [PMID 27188386]; DSEL [PMID 27188386]; DSG4 [PMID 27188386]; DSP [PMID 27188386].
NOG controls expression of DST [PMID 27188386]; DSTN [PMID 27188386]; DSTYK [PMID 27188386]; DTD2 [PMID 27188386]; DTL [PMID 27188386]; DTNA [PMID 27188386]; DTNBP1 [PMID 27188386]; DTWD1 [PMID 27188386]; DTX1 [PMID 27188386]; DTX3 [PMID 27188386]; DTYMK [PMID 27188386]; DUBR [PMID 27188386]; DUOX2 [PMID 27188386]; DUSP1 [PMID 27188386]; DUSP10 [PMID 27188386]; DUSP14 [PMID 27188386]; DUSP2 [PMID 27188386]; DUSP23 [PMID 27188386]; DUSP26 [PMID 27188386]; DUSP28 [PMID 27188386]; DUSP3 [PMID 27188386]; DUSP4 [PMID 27188386]; DUSP5 [PMID 27188386]; DUSP5P1 [PMID 27188386]; DUSP6 [PMID 27188386].
NOG controls expression of DUSP8 [PMID 27188386]; DUT [PMID 27188386]; DYDC2 [PMID 27188386]; DYNC1H1 [PMID 27188386]; DYNC1I1 [PMID 27188386]; DYNC1LI1 [PMID 27188386]; DYNLT2 [PMID 27188386]; DYNLT3 [PMID 27188386]; E2F2 [PMID 27188386]; E2F8 [PMID 27188386]; EAF2 [PMID 27188386]; EARS2 [PMID 27188386]; EBF1 [PMID 27188386]; EBI3 [PMID 27188386]; EBNA1BP2 [PMID 27188386]; ECE1 [PMID 27188386]; ECE2 [PMID 27188386]; ECHDC2 [PMID 27188386]; ECHDC3 [PMID 27188386]; ECI2 [PMID 27188386]; ECPAS [PMID 27188386]; ECRG4 [PMID 27188386]; ECT2 [PMID 27188386]; EDA [PMID 27188386]; EDIL3 [PMID 27188386].
NOG controls expression of EDN1 [PMID 27188386]; EDN3 [PMID 27188386]; EDNRA [PMID 27188386]; EDNRB [PMID 27188386]; EEA1 [PMID 27188386]; EED [PMID 27188386]; EEF1A1 [PMID 27188386]; EEF1A2 [PMID 27188386]; EEF1AKMT2 [PMID 27188386]; EEF1AKMT3 [PMID 27188386]; EEF2K [PMID 27188386]; EFCAB14 [PMID 27188386]; EFCAB2 [PMID 27188386]; EFCAB6 [PMID 27188386]; EFEMP1 [PMID 27188386]; EFEMP2 [PMID 27188386]; EFHB [PMID 27188386]; EFHC1 [PMID 27188386]; EFHC2 [PMID 27188386]; EFHD1 [PMID 27188386]; EFNA1 [PMID 27188386]; EFNA3 [PMID 27188386]; EFNA5 [PMID 27188386]; EFNB2 [PMID 27188386]; EFR3B [PMID 27188386].
NOG controls expression of EFS [PMID 27188386]; EGF [PMID 27188386]; EGFL6 [PMID 27188386]; EGFL7 [PMID 27188386]; EGFLAM [PMID 27188386]; EGFR [PMID 27188386]; EGLN3 [PMID 27188386]; EGR1 [PMID 27188386]; EGR2 [PMID 27188386]; EGR3 [PMID 27188386]; EGR4 [PMID 27188386]; EHBP1 [PMID 27188386]; EHD1 [PMID 27188386]; EHD2 [PMID 27188386]; EHD4 [PMID 27188386]; EHMT2 [PMID 27188386]; EID2B [PMID 27188386]; EID3 [PMID 27188386]; EIF1 [PMID 27188386]; EIF2AK3 [PMID 27188386]; EIF2AK4 [PMID 27188386]; EIF2S1 [PMID 27188386]; EIF3J-DT [PMID 27188386]; EIF4B [PMID 27188386]; EIF4E3 [PMID 27188386].
NOG controls expression of EIF4EBP1 [PMID 27188386]; EIF5 [PMID 27188386]; EIF5A [PMID 27188386]; EIF5A2 [PMID 27188386]; ELAPOR2 [PMID 27188386]; ELAVL1 [PMID 27188386]; ELAVL3 [PMID 27188386]; ELF1 [PMID 27188386]; ELF3 [PMID 27188386]; ELF4 [PMID 27188386]; ELF5 [PMID 27188386]; ELFN2 [PMID 27188386]; ELK3 [PMID 27188386]; ELK4 [PMID 27188386]; ELL2 [PMID 27188386]; ELMO1 [PMID 27188386]; ELMOD1 [PMID 27188386]; ELMOD2 [PMID 27188386]; ELOA [PMID 27188386]; ELOC [PMID 27188386]; ELOVL1 [PMID 27188386]; ELOVL2 [PMID 27188386]; ELOVL4 [PMID 27188386]; ELOVL5 [PMID 27188386]; ELOVL7 [PMID 27188386].
NOG controls expression of ELP4 [PMID 27188386]; ELP6 [PMID 27188386]; EME2 [PMID 27188386]; EMILIN2 [PMID 27188386]; EMILIN3 [PMID 27188386]; EML4 [PMID 27188386]; EML6 [PMID 27188386]; EMP1 [PMID 27188386]; EMP2 [PMID 27188386]; EMSY [PMID 27188386]; EMX2 [PMID 27188386]; EMX2OS [PMID 27188386]; ENAH [PMID 27188386]; ENC1 [PMID 27188386]; ENDOD1 [PMID 27188386]; ENDOG [PMID 27188386]; ENHO [PMID 27188386]; ENO1 [PMID 27188386]; ENO2 [PMID 27188386]; ENO3 [PMID 27188386]; ENOSF1 [PMID 27188386]; ENOX1 [PMID 27188386]; ENPEP [PMID 27188386]; ENPP1 [PMID 27188386]; ENPP2 [PMID 27188386].
NOG controls expression of ENPP4 [PMID 27188386]; ENPP5 [PMID 27188386]; ENSA [PMID 27188386]; ENTPD1 [PMID 27188386]; ENTPD3-AS1 [PMID 27188386]; ENTPD4 [PMID 27188386]; ENTREP1 [PMID 27188386]; ENY2 [PMID 27188386]; EOGT [PMID 27188386]; EOLA1 [PMID 27188386]; EOLA2-DT [PMID 27188386]; EOMES [PMID 27188386]; EPAS1 [PMID 27188386]; EPB41L1 [PMID 27188386]; EPB41L2 [PMID 27188386]; EPB41L3 [PMID 27188386]; EPB41L4B [PMID 27188386]; EPB41L5 [PMID 27188386]; EPC2 [PMID 27188386]; EPCAM [PMID 27188386]; EPDR1 [PMID 27188386]; EPHA1 [PMID 27188386]; EPHA2 [PMID 27188386]; EPHA3 [PMID 27188386]; EPHA4 [PMID 27188386].
NOG controls expression of EPHA6 [PMID 27188386]; EPHA7 [PMID 27188386]; EPHA8 [PMID 27188386]; EPHB1 [PMID 27188386]; EPHB2 [PMID 27188386]; EPHB3 [PMID 27188386]; EPHX1 [PMID 27188386]; EPHX2 [PMID 27188386]; EPHX3 [PMID 27188386]; EPM2AIP1 [PMID 27188386]; EPN3 [PMID 27188386]; EPOP [PMID 27188386]; EPOR [PMID 27188386]; EPPK1 [PMID 27188386]; EPS8L2 [PMID 27188386]; EPSTI1 [PMID 27188386]; ERAP1 [PMID 27188386]; ERBB2 [PMID 27188386]; ERBB3 [PMID 27188386]; ERC2 [PMID 27188386]; ERCC1 [PMID 27188386]; ERCC5 [PMID 27188386]; ERCC6L2 [PMID 27188386]; ERF [PMID 27188386]; ERFE [PMID 27188386].
NOG controls expression of ERG [PMID 27188386]; ERICH1 [PMID 27188386]; ERICH5 [PMID 27188386]; ERLEC1P1 [PMID 27188386]; ERMAP [PMID 27188386]; ERMN [PMID 27188386]; ERMP1 [PMID 27188386]; ERO1A [PMID 27188386]; ERO1B [PMID 27188386]; ERP27 [PMID 27188386]; ERP44 [PMID 27188386]; ERRFI1 [PMID 27188386]; ERVH48-1 [PMID 27188386]; ERVMER34-1 [PMID 27188386]; ERVMER61-1 [PMID 27188386]; ERVW-1 [PMID 27188386]; ESCO1 [PMID 27188386]; ESCO2 [PMID 27188386]; ESRG [PMID 27188386]; ESRP1 [PMID 27188386]; ESRP2 [PMID 27188386]; ESRRG [PMID 27188386]; ESYT2 [PMID 27188386]; ESYT3 [PMID 27188386]; ETAA1 [PMID 27188386].
NOG controls expression of ETFBKMT [PMID 27188386]; ETFDH [PMID 27188386]; ETFRF1 [PMID 27188386]; ETHE1 [PMID 27188386]; ETNK1 [PMID 27188386]; ETNPPL [PMID 27188386]; ETS1 [PMID 27188386]; ETV1 [PMID 27188386]; ETV4 [PMID 27188386]; ETV5 [PMID 27188386]; ETV6 [PMID 27188386]; EVA1B [PMID 27188386]; EVC2 [PMID 27188386]; EVL [PMID 27188386]; EWSR1 [PMID 27188386]; EXD3 [PMID 27188386]; EXO5 [PMID 27188386]; EXOC4 [PMID 27188386]; EXOC5 [PMID 27188386]; EXOC6 [PMID 27188386]; EXOC7 [PMID 27188386]; EXOSC6 [PMID 27188386]; EXPH5 [PMID 27188386]; EXT1 [PMID 27188386]; EYA1 [PMID 27188386].
NOG controls expression of EYA2 [PMID 27188386]; EYA3 [PMID 27188386]; EYA4 [PMID 27188386]; EZH1 [PMID 27188386]; EZR [PMID 27188386]; F11 [PMID 27188386]; F11R [PMID 27188386]; F12 [PMID 27188386]; F13A1 [PMID 27188386]; F2 [PMID 27188386]; F2RL1 [PMID 27188386]; F2RL2 [PMID 27188386]; F3 [PMID 27188386]; F5 [PMID 27188386]; F8 [PMID 27188386]; FA2H [PMID 27188386]; FABP3 [PMID 27188386]; FABP5 [PMID 27188386]; FABP6 [PMID 27188386]; FABP7 [PMID 27188386]; FADS1 [PMID 27188386]; FAH [PMID 27188386]; FAM107A [PMID 27188386]; FAM107B [PMID 27188386]; FAM110B [PMID 27188386].
NOG controls expression of FAM110C [PMID 27188386]; FAM111B [PMID 27188386]; FAM114A1 [PMID 27188386]; FAM117A [PMID 27188386]; FAM117B [PMID 27188386]; FAM120A [PMID 27188386]; FAM124A [PMID 27188386]; FAM131B [PMID 27188386]; FAM135A [PMID 27188386]; FAM136A [PMID 27188386]; FAM13C [PMID 27188386]; FAM149A [PMID 27188386]; FAM162A [PMID 27188386]; FAM162B [PMID 27188386]; FAM168A [PMID 27188386]; FAM169A [PMID 27188386]; FAM171B [PMID 27188386]; FAM174B [PMID 27188386]; FAM181B [PMID 27188386]; FAM184A [PMID 27188386]; FAM199X [PMID 27188386]; FAM200A [PMID 27188386]; FAM200B [PMID 27188386]; FAM200C [PMID 27188386]; FAM204A [PMID 27188386].
NOG controls expression of FAM20A [PMID 27188386]; FAM20C [PMID 27188386]; FAM210A [PMID 27188386]; FAM210B [PMID 27188386]; FAM216A [PMID 27188386]; FAM219A [PMID 27188386]; FAM219B [PMID 27188386]; FAM221A [PMID 27188386]; FAM222A [PMID 27188386]; FAM226B [PMID 27188386]; FAM227B [PMID 27188386]; FAM241A [PMID 27188386]; FAM24B [PMID 27188386]; FAM3B [PMID 27188386]; FAM3C [PMID 27188386]; FAM43A [PMID 27188386]; FAM76B [PMID 27188386]; FAM78A [PMID 27188386]; FAM83B [PMID 27188386]; FAM83D [PMID 27188386]; FAM89A [PMID 27188386]; FAM98A [PMID 27188386]; FANCB [PMID 27188386]; FANK1 [PMID 27188386]; FAR2 [PMID 27188386].
NOG controls expression of FAR2P2 [PMID 27188386]; FARP1 [PMID 27188386]; FARS2 [PMID 27188386]; FARSB [PMID 27188386]; FAS [PMID 27188386]; FASN [PMID 27188386]; FAT3 [PMID 27188386]; FAT4 [PMID 27188386]; FAXDC2 [PMID 27188386]; FBF1 [PMID 27188386]; FBLIM1 [PMID 27188386]; FBLL1 [PMID 27188386]; FBLN1 [PMID 27188386]; FBLN2 [PMID 27188386]; FBLN5 [PMID 27188386]; FBLN7 [PMID 27188386]; FBN1 [PMID 27188386]; FBN2 [PMID 27188386]; FBN3 [PMID 27188386]; FBXL13 [PMID 27188386]; FBXL14 [PMID 27188386]; FBXL16 [PMID 27188386]; FBXL17 [PMID 27188386]; FBXL20 [PMID 27188386]; FBXL21P [PMID 27188386].
NOG controls expression of FBXO11 [PMID 27188386]; FBXO16 [PMID 27188386]; FBXO2 [PMID 27188386]; FBXO25 [PMID 27188386]; FBXO3 [PMID 27188386]; FBXO31 [PMID 27188386]; FBXO43 [PMID 27188386]; FBXO5 [PMID 27188386]; FBXO9 [PMID 27188386]; FBXW4 [PMID 27188386]; FCF1 [PMID 27188386]; FCHSD2 [PMID 27188386]; FDFT1 [PMID 27188386]; FDXR [PMID 27188386]; FECH [PMID 27188386]; FER [PMID 27188386]; FERMT1 [PMID 27188386]; FEZ1 [PMID 27188386]; FEZF2 [PMID 27188386]; FGB [PMID 27188386]; FGD3 [PMID 27188386]; FGD4 [PMID 27188386]; FGD5 [PMID 27188386]; FGD6 [PMID 27188386]; FGF1 [PMID 27188386].
NOG controls expression of FGF11 [PMID 27188386]; FGF12 [PMID 27188386]; FGF13 [PMID 27188386]; FGF13-AS1 [PMID 27188386]; FGF14 [PMID 27188386]; FGF14-AS2 [PMID 27188386]; FGF18 [PMID 27188386]; FGF19 [PMID 27188386]; FGF2 [PMID 27188386]; FGF4 [PMID 27188386]; FGF8 [PMID 27188386]; FGF9 [PMID 27188386]; FGFBP3 [PMID 27188386]; FGFR1 [PMID 27188386]; FGFR3 [PMID 27188386]; FGFR4 [PMID 27188386]; FGG [PMID 27188386]; FH [PMID 27188386]; FHDC1 [PMID 27188386]; FHIP2A [PMID 27188386]; FHIP2B [PMID 27188386]; FHL1 [PMID 27188386]; FHOD3 [PMID 27188386]; FIBCD1 [PMID 27188386]; FIBIN [PMID 27188386].
NOG controls expression of FIG4 [PMID 27188386]; FIGN [PMID 27188386]; FIGNL1 [PMID 27188386]; FILIP1 [PMID 27188386]; FILIP1L [PMID 27188386]; FIP1L1 [PMID 27188386]; FJX1 [PMID 27188386]; FKBP11 [PMID 27188386]; FKBP14 [PMID 27188386]; FKBP1B [PMID 27188386]; FKBP5 [PMID 27188386]; FLCN [PMID 27188386]; FLI1 [PMID 27188386]; FLNA [PMID 27188386]; FLNB [PMID 27188386]; FLNC [PMID 27188386]; FLOT2 [PMID 27188386]; FLRT1 [PMID 27188386]; FLRT2 [PMID 27188386]; FLT1 [PMID 27188386]; FLVCR1-DT [PMID 27188386]; FLVCR2 [PMID 27188386]; FMC1 [PMID 27188386]; FMN2 [PMID 27188386]; FMNL2 [PMID 27188386].
NOG controls expression of FMO1 [PMID 27188386]; FMOD [PMID 27188386]; FN1 [PMID 27188386]; FNBP1 [PMID 27188386]; FNDC1 [PMID 27188386]; FNDC11 [PMID 27188386]; FNDC3A [PMID 27188386]; FNDC4 [PMID 27188386]; FNDC5 [PMID 27188386]; FNIP1 [PMID 27188386]; FNIP2 [PMID 27188386]; FOLR1 [PMID 27188386]; FOS [PMID 27188386]; FOSL1 [PMID 27188386]; FOSL2 [PMID 27188386]; FOXA2 [PMID 27188386]; FOXC1 [PMID 27188386]; FOXC2 [PMID 27188386]; FOXD3 [PMID 27188386]; FOXG1 [PMID 27188386]; FOXH1 [PMID 27188386]; FOXJ1 [PMID 27188386]; FOXK1 [PMID 27188386]; FOXL2 [PMID 27188386]; FOXO1 [PMID 27188386].
NOG controls expression of FOXO6 [PMID 27188386]; FOXP1 [PMID 27188386]; FOXP2 [PMID 27188386]; FOXQ1 [PMID 27188386]; FOXRED2 [PMID 27188386]; FPGT [PMID 27188386]; FRA10AC1 [PMID 27188386]; FRAS1 [PMID 27188386]; FRAT1 [PMID 27188386]; FRAT2 [PMID 27188386]; FREM1 [PMID 27188386]; FREM2 [PMID 27188386]; FRMD3 [PMID 27188386]; FRMD4A [PMID 27188386]; FRMD5 [PMID 27188386]; FRMD6 [PMID 27188386]; FRRS1L [PMID 27188386]; FRY [PMID 27188386]; FRZB [PMID 27188386]; FSD1L [PMID 27188386]; FST [PMID 27188386]; FSTL1 [PMID 27188386]; FTH1 [PMID 27188386]; FTH1P5 [PMID 27188386]; FTL [PMID 27188386].
NOG controls expression of FTX [PMID 27188386]; FUBP1 [PMID 27188386]; FUS [PMID 27188386]; FUT4 [PMID 27188386]; FUT8 [PMID 27188386]; FUT8-AS1 [PMID 27188386]; FUT9 [PMID 27188386]; FXR1 [PMID 27188386]; FXYD5 [PMID 27188386]; FXYD6 [PMID 27188386]; FXYD7 [PMID 27188386]; FYB2 [PMID 27188386]; FYN [PMID 27188386]; FZD1 [PMID 27188386]; FZD10 [PMID 27188386]; FZD2 [PMID 27188386]; FZD3 [PMID 27188386]; FZD5 [PMID 27188386]; FZD7 [PMID 27188386]; FZD8 [PMID 27188386]; G0S2 [PMID 27188386]; G2E3 [PMID 27188386]; G3BP1 [PMID 27188386]; G3BP2 [PMID 27188386]; G6PD [PMID 27188386].
NOG controls expression of GAB1 [PMID 27188386]; GABBR1 [PMID 27188386]; GABBR2 [PMID 27188386]; GABPA [PMID 27188386]; GABRA2 [PMID 27188386]; GABRA5 [PMID 27188386]; GABRB1 [PMID 27188386]; GABRB2 [PMID 27188386]; GABRB3 [PMID 27188386]; GABRG2 [PMID 27188386]; GABRP [PMID 27188386]; GAD1 [PMID 27188386]; GAD2 [PMID 27188386]; GADD45A [PMID 27188386]; GADD45B [PMID 27188386]; GADD45G [PMID 27188386]; GAL [PMID 27188386]; GALC [PMID 27188386]; GALE [PMID 27188386]; GALNT10 [PMID 27188386]; GALNT12 [PMID 27188386]; GALNT13 [PMID 27188386]; GALNT14 [PMID 27188386]; GALNT16 [PMID 27188386]; GALNT17 [PMID 27188386].
NOG controls expression of GALNT18 [PMID 27188386]; GALNT2 [PMID 27188386]; GALNT3 [PMID 27188386]; GALNT6 [PMID 27188386]; GALP [PMID 27188386]; GALR1 [PMID 27188386]; GAP43 [PMID 27188386]; GARIN1B [PMID 27188386]; GARIN5A [PMID 27188386]; GARS1 [PMID 27188386]; GAS1 [PMID 27188386]; GAS2 [PMID 27188386]; GAS2L1 [PMID 27188386]; GAS5 [PMID 27188386]; GAS6 [PMID 27188386]; GAS7 [PMID 27188386]; GASK1A [PMID 27188386]; GASK1B [PMID 27188386]; GATA2 [PMID 27188386]; GATA3 [PMID 27188386]; GATA4 [PMID 27188386]; GATA5 [PMID 27188386]; GATA6 [PMID 27188386]; GATAD2A [PMID 27188386]; GATAD2B [PMID 27188386].
NOG controls expression of GATM [PMID 27188386]; GBA1LP [PMID 27188386]; GBE1 [PMID 27188386]; GBX2 [PMID 27188386]; GCC2 [PMID 27188386]; GCH1 [PMID 27188386]; GCHFR [PMID 27188386]; GCLC [PMID 27188386]; GCLM [PMID 27188386]; GCNA [PMID 27188386]; GCNT1 [PMID 27188386]; GCNT2 [PMID 27188386]; GCOM1 [PMID 27188386]; GDAP1 [PMID 27188386]; GDAP1L1 [PMID 27188386]; GDF10 [PMID 27188386]; GDF15 [PMID 27188386]; GDNF [PMID 27188386]; GDPD1 [PMID 27188386]; GDPD2 [PMID 27188386]; GEM [PMID 27188386]; GEMIN8 [PMID 27188386]; GFOD1 [PMID 27188386]; GFOD3P [PMID 27188386]; GFPT1 [PMID 27188386].
NOG controls expression of GFPT2 [PMID 27188386]; GFRA1 [PMID 27188386]; GFRA2 [PMID 27188386]; GFRA3 [PMID 27188386]; GFUS [PMID 27188386]; GGA2 [PMID 27188386]; GGCX [PMID 27188386]; GGT1 [PMID 27188386]; GGTA1 [PMID 27188386]; GHET1 [PMID 27188386]; GHR [PMID 27188386]; GHRH [PMID 27188386]; GINS3 [PMID 27188386]; GINS4 [PMID 27188386]; GIT2 [PMID 27188386]; GJA3 [PMID 27188386]; GJB2 [PMID 27188386]; GJC1 [PMID 27188386]; GK [PMID 27188386]; GK5 [PMID 27188386]; GKAP1 [PMID 27188386]; GLA [PMID 27188386]; GLB1L3 [PMID 27188386]; GLCCI1 [PMID 27188386]; GLDN [PMID 27188386].
NOG controls expression of GLI2 [PMID 27188386]; GLI3 [PMID 27188386]; GLIPR1 [PMID 27188386]; GLIPR2 [PMID 27188386]; GLIS2 [PMID 27188386]; GLIS3 [PMID 27188386]; GLMP [PMID 27188386]; GLRB [PMID 27188386]; GLRX [PMID 27188386]; GLRX2 [PMID 27188386]; GLS [PMID 27188386]; GLS2 [PMID 27188386]; GLT1D1 [PMID 27188386]; GLT8D2 [PMID 27188386]; GLUD2 [PMID 27188386]; GLUL [PMID 27188386]; GLYATL1 [PMID 27188386]; GM2A [PMID 27188386]; GMDS [PMID 27188386]; GMFG [PMID 27188386]; GNA14 [PMID 27188386]; GNAI2 [PMID 27188386]; GNAL [PMID 27188386]; GNAO1 [PMID 27188386]; GNAS [PMID 27188386].
NOG controls expression of GNAS-AS1 [PMID 27188386]; GNAZ [PMID 27188386]; GNB5 [PMID 27188386]; GNE [PMID 27188386]; GNG10 [PMID 27188386]; GNG11 [PMID 27188386]; GNG12 [PMID 27188386]; GNG2 [PMID 27188386]; GNG4 [PMID 27188386]; GNG7 [PMID 27188386]; GNG8 [PMID 27188386]; GNGT1 [PMID 27188386]; GNL3L [PMID 27188386]; GNL3LP1 [PMID 27188386]; GOLGA1 [PMID 27188386]; GOLGA4 [PMID 27188386]; GOLGA8A [PMID 27188386]; GOLGA8H [PMID 27188386]; GOSR2 [PMID 27188386]; GPALPP1 [PMID 27188386]; GPAT3 [PMID 27188386]; GPATCH2 [PMID 27188386]; GPATCH2L [PMID 27188386]; GPATCH4 [PMID 27188386]; GPC2 [PMID 27188386].
NOG controls expression of GPC3 [PMID 27188386]; GPC4 [PMID 27188386]; GPC5 [PMID 27188386]; GPC6 [PMID 27188386]; GPCPD1 [PMID 27188386]; GPD1L [PMID 27188386]; GPHA2 [PMID 27188386]; GPLD1 [PMID 27188386]; GPM6A [PMID 27188386]; GPM6B [PMID 27188386]; GPNMB [PMID 27188386]; GPR137B [PMID 27188386]; GPR143 [PMID 27188386]; GPR153 [PMID 27188386]; GPR155 [PMID 27188386]; GPR158 [PMID 27188386]; GPR160 [PMID 27188386]; GPR161 [PMID 27188386]; GPR173 [PMID 27188386]; GPR176 [PMID 27188386]; GPR180 [PMID 27188386]; GPR19 [PMID 27188386]; GPR27 [PMID 27188386]; GPR37 [PMID 27188386]; GPR39 [PMID 27188386].
NOG controls expression of GPR63 [PMID 27188386]; GPR85 [PMID 27188386]; GPR87 [PMID 27188386]; GPRASP1 [PMID 27188386]; GPRASP2 [PMID 27188386]; GPRASP3 [PMID 27188386]; GPRC5A [PMID 27188386]; GPRC5B [PMID 27188386]; GPSM1 [PMID 27188386]; GPX1 [PMID 27188386]; GPX3 [PMID 27188386]; GPX7 [PMID 27188386]; GRAMD1C [PMID 27188386]; GRAMD2B [PMID 27188386]; GRB14 [PMID 27188386]; GREB1 [PMID 27188386]; GREB1L [PMID 27188386]; GREM1 [PMID 27188386]; GRHL1 [PMID 27188386]; GRHL2 [PMID 27188386]; GRHL3 [PMID 27188386]; GRIA1 [PMID 27188386]; GRIA2 [PMID 27188386]; GRIA3 [PMID 27188386]; GRIA4 [PMID 27188386].
NOG controls expression of GRIK3 [PMID 27188386]; GRIN2A [PMID 27188386]; GRINA [PMID 27188386]; GRK3 [PMID 27188386]; GRK5 [PMID 27188386]; GRK6 [PMID 27188386]; GRM3 [PMID 27188386]; GRP [PMID 27188386]; GRSF1 [PMID 27188386]; GSAP [PMID 27188386]; GSDME [PMID 27188386]; GSE1 [PMID 27188386]; GSEC [PMID 27188386]; GSK3B [PMID 27188386]; GSN [PMID 27188386]; GSPT1 [PMID 27188386]; GSPT2 [PMID 27188386]; GSR [PMID 27188386]; GSTM2 [PMID 27188386]; GSTM3 [PMID 27188386]; GSTO1 [PMID 27188386]; GSTP1 [PMID 27188386]; GTF2H1 [PMID 27188386]; GTF2H5 [PMID 27188386]; GTF2I [PMID 27188386].
NOG controls expression of GTF2IRD1 [PMID 27188386]; GTF2IRD2 [PMID 27188386]; GTPBP1 [PMID 27188386]; GTSE1 [PMID 27188386]; GTSF1 [PMID 27188386]; GUCA1A [PMID 27188386]; GUCY1A1 [PMID 27188386]; GUCY1A2 [PMID 27188386]; GUCY1B1 [PMID 27188386]; GULP1 [PMID 27188386]; GUSBP2 [PMID 27188386]; GUSBP4 [PMID 27188386]; GXYLT2 [PMID 27188386]; GYG1 [PMID 27188386]; GYG2 [PMID 27188386]; GYPC [PMID 27188386]; H1-0 [PMID 27188386]; H1-2 [PMID 27188386]; H1-3 [PMID 27188386]; H1-4 [PMID 27188386]; H2AC17 [PMID 27188386]; H2AC6 [PMID 27188386]; H2AJ [PMID 27188386]; H2BC12 [PMID 27188386]; H2BC12L [PMID 27188386].
NOG controls expression of H2BC21 [PMID 27188386]; H2BC5 [PMID 27188386]; H2BW4P [PMID 27188386]; H3-3B [PMID 27188386]; H3C10 [PMID 27188386]; H3C6 [PMID 27188386]; H4C11 [PMID 27188386]; HACD1 [PMID 27188386]; HACD4 [PMID 27188386]; HADH [PMID 27188386]; HAND1 [PMID 27188386]; HAPLN1 [PMID 27188386]; HAPLN4 [PMID 27188386]; HAPSTR1 [PMID 27188386]; HAS2 [PMID 27188386]; HAS3 [PMID 27188386]; HAUS4 [PMID 27188386]; HAUS6 [PMID 27188386]; HBEGF [PMID 27188386]; HCFC1R1 [PMID 27188386]; HCFC2 [PMID 27188386]; HCG11 [PMID 27188386]; HCK [PMID 27188386]; HCN4 [PMID 27188386]; HCP5 [PMID 27188386].
NOG controls expression of HDAC4 [PMID 27188386]; HDAC5 [PMID 27188386]; HDAC6 [PMID 27188386]; HDAC8 [PMID 27188386]; HDAC9 [PMID 27188386]; HDC [PMID 27188386]; HDDC2 [PMID 27188386]; HDGFL3 [PMID 27188386]; HDHD2 [PMID 27188386]; HDLBP [PMID 27188386]; HEATR1 [PMID 27188386]; HEATR3 [PMID 27188386]; HEBP1 [PMID 27188386]; HECTD1 [PMID 27188386]; HECW2 [PMID 27188386]; HEG1 [PMID 27188386]; HELQ [PMID 27188386]; HENMT1 [PMID 27188386]; HEPH [PMID 27188386]; HERC5 [PMID 27188386]; HERC6 [PMID 27188386]; HERPUD1 [PMID 27188386]; HERPUD2 [PMID 27188386]; HES1 [PMID 27188386]; HES2 [PMID 27188386].
NOG controls expression of HES5 [PMID 27188386]; HES6 [PMID 27188386]; HESX1 [PMID 27188386]; HEXA [PMID 27188386]; HEXD [PMID 27188386]; HEY1 [PMID 27188386]; HEY2 [PMID 27188386]; HEYL [PMID 27188386]; HFM1 [PMID 27188386]; HGF [PMID 27188386]; HGSNAT [PMID 27188386]; HHAT [PMID 27188386]; HHEX [PMID 27188386]; HHIP [PMID 27188386]; HHIP-AS1 [PMID 27188386]; HHIPL2 [PMID 27188386]; HIBADH [PMID 27188386]; HIF3A [PMID 27188386]; HINT3 [PMID 27188386]; HIP1 [PMID 27188386]; HIRA [PMID 27188386]; HIVEP1 [PMID 27188386]; HIVEP2 [PMID 27188386]; HIVEP3 [PMID 27188386]; HK1 [PMID 27188386].
NOG controls expression of HK2 [PMID 27188386]; HLA-B [PMID 27188386]; HLA-C [PMID 27188386]; HLA-DMA [PMID 27188386]; HLA-DMB [PMID 27188386]; HLA-DOA [PMID 27188386]; HLA-DPA1 [PMID 27188386]; HLA-DPB2 [PMID 27188386]; HLA-DQB1 [PMID 27188386]; HLA-DRA [PMID 27188386]; HLA-F [PMID 27188386]; HLA-G [PMID 27188386]; HMCN1 [PMID 27188386]; HMGA2 [PMID 27188386]; HMGCLL1 [PMID 27188386]; HMGCR [PMID 27188386]; HMGCS1 [PMID 27188386]; HMGCS2 [PMID 27188386]; HMGN3-AS1 [PMID 27188386]; HMGN5 [PMID 27188386]; HMMR-AS1 [PMID 27188386]; HMOX1 [PMID 27188386]; HMOX2 [PMID 27188386]; HMX2 [PMID 27188386]; HNMT [PMID 27188386].
NOG controls expression of HNRNPA2B1 [PMID 27188386]; HNRNPC [PMID 27188386]; HNRNPD [PMID 27188386]; HNRNPH1 [PMID 27188386]; HNRNPH3 [PMID 27188386]; HNRNPL [PMID 27188386]; HNRNPLL [PMID 27188386]; HNRNPR [PMID 27188386]; HNRNPU [PMID 27188386]; HOMEZ [PMID 27188386]; HOPX [PMID 27188386]; HOXA1 [PMID 27188386]; HOXB9 [PMID 27188386]; HPCAL1 [PMID 27188386]; HPDL [PMID 27188386]; HPGD [PMID 27188386]; HPRT1 [PMID 27188386]; HPS1 [PMID 27188386]; HPS3 [PMID 27188386]; HPS4 [PMID 27188386]; HPSE [PMID 27188386]; HPSE2 [PMID 27188386]; HRH3 [PMID 27188386]; HRK [PMID 27188386]; HS3ST1 [PMID 27188386].
NOG controls expression of HS3ST3A1 [PMID 27188386]; HS3ST3B1 [PMID 27188386]; HS3ST4 [PMID 27188386]; HS3ST5 [PMID 27188386]; HS3ST6 [PMID 27188386]; HS6ST2 [PMID 27188386]; HS6ST3 [PMID 27188386]; HSBP1 [PMID 27188386]; HSBP1L1 [PMID 27188386]; HSD11B2 [PMID 27188386]; HSD17B12 [PMID 27188386]; HSD17B6 [PMID 27188386]; HSD17B8 [PMID 27188386]; HSF2 [PMID 27188386]; HSPA12A [PMID 27188386]; HSPA12B [PMID 27188386]; HSPA1A [PMID 27188386]; HSPA1L [PMID 27188386]; HSPA2 [PMID 27188386]; HSPA4 [PMID 27188386]; HSPA4L [PMID 27188386]; HSPA6 [PMID 27188386]; HSPA9 [PMID 27188386]; HSPB8 [PMID 27188386]; HSPD1 [PMID 27188386].
NOG controls expression of HSPG2 [PMID 27188386]; HSPH1 [PMID 27188386]; HTATIP2 [PMID 27188386]; HTATSF1 [PMID 27188386]; HTR2C [PMID 27188386]; HTR3A [PMID 27188386]; HTRA1 [PMID 27188386]; HTRA3 [PMID 27188386]; HYCC1 [PMID 27188386]; HYMAI [PMID 27188386]; ICA1 [PMID 27188386]; ICA1L [PMID 27188386]; ICAM1 [PMID 27188386]; ICAM3 [PMID 27188386]; ICAM4 [PMID 27188386]; ICE2 [PMID 27188386]; ICMT-DT [PMID 27188386]; ICOSLG [PMID 27188386]; ID1 [PMID 27188386]; ID2 [PMID 27188386]; ID4 [PMID 27188386]; IDH3A [PMID 27188386]; IDO1 [PMID 27188386]; IDS [PMID 27188386]; IER2 [PMID 27188386].
NOG controls expression of IER3 [PMID 27188386]; IER5 [PMID 27188386]; IER5L [PMID 27188386]; IFFO2 [PMID 27188386]; IFI16 [PMID 27188386]; IFI30 [PMID 27188386]; IFI44L [PMID 27188386]; IFI6 [PMID 27188386]; IFIT1 [PMID 27188386]; IFIT3 [PMID 27188386]; IFIT5 [PMID 27188386]; IFITM1 [PMID 27188386]; IFITM3 [PMID 27188386]; IFRD1 [PMID 27188386]; IFT140 [PMID 27188386]; IFT20 [PMID 27188386]; IFT25 [PMID 27188386]; IFT57 [PMID 27188386]; IFT70A [PMID 27188386]; IFT74 [PMID 27188386]; IGDCC3 [PMID 27188386]; IGDCC4 [PMID 27188386]; IGF1R [PMID 27188386]; IGF2BP1 [PMID 27188386]; IGF2BP3 [PMID 27188386].
NOG controls expression of IGF2R [PMID 27188386]; IGFBP2 [PMID 27188386]; IGFBP3 [PMID 27188386]; IGFBP5 [PMID 27188386]; IGFBP6 [PMID 27188386]; IGFBP7 [PMID 27188386]; IGFBPL1 [PMID 27188386]; IGLON5 [PMID 27188386]; IGSF1 [PMID 27188386]; IGSF10 [PMID 27188386]; IGSF11 [PMID 27188386]; IGSF21 [PMID 27188386]; IGSF3 [PMID 27188386]; IGSF5 [PMID 27188386]; IKBIP [PMID 27188386]; IKZF2 [PMID 27188386]; IL11 [PMID 27188386]; IL13RA1 [PMID 27188386]; IL17RA [PMID 27188386]; IL17RD [PMID 27188386]; IL1R1 [PMID 27188386]; IL1RAP [PMID 27188386]; IL1RAPL1 [PMID 27188386]; IL20RB [PMID 27188386]; IL27RA [PMID 27188386].
NOG controls expression of IL6 [PMID 27188386]; IL6R [PMID 27188386]; IL6ST [PMID 27188386]; ILDR2 [PMID 27188386]; ILF3 [PMID 27188386]; IMMP1L [PMID 27188386]; IMP4 [PMID 27188386]; IMPDH2 [PMID 27188386]; IMPG1 [PMID 27188386]; INAFM2 [PMID 27188386]; INAVA [PMID 27188386]; INF2 [PMID 27188386]; ING3 [PMID 27188386]; ING4 [PMID 27188386]; ING5 [PMID 27188386]; INHBA [PMID 27188386]; INHBE [PMID 27188386]; INMT [PMID 27188386]; INO80D [PMID 27188386]; INPP1 [PMID 27188386]; INPP4B [PMID 27188386]; INPP5D [PMID 27188386]; INPP5F [PMID 27188386]; INSC [PMID 27188386]; INSIG1 [PMID 27188386].
NOG controls expression of INSM1 [PMID 27188386]; INTS11 [PMID 27188386]; INTS6 [PMID 27188386]; INTS7 [PMID 27188386]; IP6K3 [PMID 27188386]; IPO5 [PMID 27188386]; IPO9 [PMID 27188386]; IPP [PMID 27188386]; IPW [PMID 27188386]; IQCA1 [PMID 27188386]; IQCE [PMID 27188386]; IQCG [PMID 27188386]; IQCH [PMID 27188386]; IQGAP1 [PMID 27188386]; IQGAP2 [PMID 27188386]; IQSEC1 [PMID 27188386]; IRAK1BP1 [PMID 27188386]; IREB2 [PMID 27188386]; IRF2BP2 [PMID 27188386]; IRF2BPL [PMID 27188386]; IRF6 [PMID 27188386]; IRF7 [PMID 27188386]; IRF9 [PMID 27188386]; IRS1 [PMID 27188386]; IRS2 [PMID 27188386].